Lidocaine NMDA Anesthetic Action Pathway (SMP0126262, PW127851)

Organism: Homo sapiens
Category: Drug Action

Proteins:
Glutamate receptor 1 (GRIA1, P42261); Glutamate receptor 2 (GRIA2, P42262); Glutamate [NMDA] receptor subunit epsilon-1 (GRIN2A, Q12879); Glutamate [NMDA] receptor subunit zeta-1 (GRIN1, Q05586); Glutamate [NMDA] receptor subunit epsilon-3 (GRIN2C, Q14957); Glutamate [NMDA] receptor subunit epsilon-2 (GRIN2B, Q13224); Glutamate [NMDA] receptor subunit epsilon-4 (GRIN2D, O15399); Glutamate [NMDA] receptor subunit 3A (GRIN3A, Q8TCU5); Glutamate [NMDA] receptor subunit 3B (GRIN3B, O60391); Sodium channel protein type 10 subunit alpha (SCN10A, Q9Y5Y9); Sodium channel subunit beta-1 (SCN1B, Q07699); Potassium voltage-gated channel subfamily D member 2 (KCND2, Q9NZV8); Kv channel-interacting protein 2 (KCNIP2, Q9NS61); Voltage-dependent P/Q-type calcium channel subunit alpha-1A (CACNA1A, O00555); Voltage-dependent L-type calcium channel subunit beta-1 (CACNB1, Q02641); Voltage-dependent calcium channel subunit alpha-2/delta-2 (CACNA2D2, Q9NY47); Voltage-dependent T-type calcium channel subunit alpha-1H (CACNA1H, O95180); Voltage-dependent T-type calcium channel subunit alpha-1G (CACNA1G, O43497)

Compounds and other labels in the diagram:
Calcium; Hydrogen Ion; Inhibition; Lidocaine; Potassium; Sodium

Description:
Lidocaine is a local anesthetic used in a wide variety of superficial and invasive procedures. It can be found under the brand names Agoneaze, Akten, Alivio, Anestacon, Anodyne Lpt, Astero, Band-aid Hurt-free, Cathejell, Curacaine, Depo-medrol With Lidocaine, Dermacinrx Lido V Pak, Dermacinrx Phn Pak, Dermacinrx Prikaan, Diphen, Emla, Fortacin, Glydo, Instillagel, Kenalog, Lido Bdk, Lido-prilo Caine Pack, Lidodan, Lidoderm, Lidopac, Lidopril, Lidopro, Lidothol, Lidotral, Lignospan, Marcaine, Max-freeze, Medi-derm With Lidocaine, Neo-bex, Octocaine, Octocaine With Epinephrine, Oraqix, P-care, P-care X, Pliaglis, Prilolid, Prizotral, Procomycin, Readysharp Anesthetics Plus Ketorolac, Readysharp-A, Readysharp-p40, Readysharp-p80, Relador, Synera, Triple Antibiotic, Venipuncture Px1, Viadur, Xylocaine, Xylocaine With Epinephrine, Xylocard, Xylonor, Zingo, and Ztlido. Ever since its discovery and availability for sale and use in the late 1940s, lidocaine has become an exceptionally commonly used medication. In particular, lidocaine's principal mode of action in acting as a local anesthetic that numbs the sensations of tissues means the agent is indicated for facilitating local anesthesia for a large variety of surgical procedures. Nevertheless, lidocaine's local anesthetic action sees its use in many medical situations or circumstances that may benefit from its action, including the treatment of premature ejaculation. Lidocaine is a local anesthetic of the amide type. It is used to provide local anesthesia by nerve blockade at various sites in the body. It does so by stabilizing the neuronal membrane by inhibiting the ionic fluxes required for the initiation and conduction of impulses, thereby effecting local anesthetic action. In particular, the lidocaine agent acts on sodium ion channels located on the internal surface of nerve cell membranes. At these channels, neutral uncharged lidocaine molecules diffuse through neural sheaths into the axoplasm where they are subsequently ionized by joining with hydrogen ions. The resultant lidocaine cations are then capable of reversibly binding the sodium channels from the inside, keeping them locked in an open state that prevents nerve depolarization. As a result, with sufficient blockage, the membrane of the postsynaptic neuron will ultimately not depolarize and will thus fail to transmit an action potential. This facilitates an anesthetic effect by not merely preventing pain signals from propagating to the brain but by aborting their generation in the first place. In addition to blocking conduction in nerve axons in the peripheral nervous system, lidocaine has important effects on the central nervous system and cardiovascular system. Some side effects of using lidocaine may include chest pain, difficulty breathing, and lightheadedness.

References:
PMID 29126136, PMID 17443559, PMID 17067740, PMID 4694036, PMID 9843794, PMID 10470851, PMID 10551270, PMID 11287421, PMID 10676964, PMID 11263977, PMID 9839820